Relations of Homo sapiens RNF149 in Comparative Toxicogenomics Database, through Pathway Commons
Gene-to-gene relations here were derived automatically, often by joining two papers through a shared chemical. They need not mean that one gene acts on the other.

RNF149 has its state changed by AQP7 [PMID 11972053, 32406909]; AQP9 [PMID 11972053, 19341753, 32406909]; AS3MT [PMID 28537708, 32406909]; CTSL [PMID 23968587, 32406909]; GSTO1 [PMID 16930657, 32406909]; PNP [PMID 12928150, 19248796, 32406909]; SLCO1B1 [PMID 16479312, 32406909].
RNF149 is affected by 2-methylcholine [PMID 21179406]; Arsenic [PMID 18039032]; Gold [PMID 25523186]; Lactic Acid [PMID 30851411]; N(alpha)-methyl-L-tryptophan [PMID 31054353]; Resveratrol [PMID 23557933]; aflatoxin B1 [PMID 28458013]; aristolochic acid A [PMID 33212167]; arsenite(3-) [PMID 32406909]; benzene [PMID 20359517]; benzo[a]pyrene [PMID 27901495]; calcitriol [PMID 16002434]; cyclosporin A [PMID 20106945, 25562108]; dichloromethane [PMID 20359517]; ethylbenzene [PMID 20359517]; gemcitabine [PMID 17039268]; methylparaben [PMID 31745603]; o-xylene [PMID 20359517]; phenobarbital [PMID 19159669]; sunitinib [PMID 31533062]; temozolomide [PMID 31758290]; toluene [PMID 20359517]; trichloroethene [PMID 20359517].
RNF149 is in a complex with G3BP1.